OptFlux repository model iLC915: Metabolic pathways
Organism: Komagataella phaffii GS115
28 reactions and 38 genes.

reaction | equation | compartment | EC | gene rule | PMID
r951: 4a-hydroxytetrahydrobiopterin hydro-lyase | 4a-Hydroxytetrahydrobiopterin_C9H15N5O4 <=> Dihydrobiopterin_C9H13N5O3 + H2O_H2O | cytoplasm | - | PAS_chr1-4_0110 | -
r721: 4-Nitrophenyl phosphate phosphohydrolase | 4-Nitrophenyl phosphate_C6H6NO6P + H2O_H2O => 4-Nitrophenol_C6H5NO3 + Orthophosphate_H3PO4 | cytoplasm | - | PAS_chr2-2_0034 | -
r422: acetyl-CoA:acetoacetyl-CoA C-acetyltransferase | (S)-3-Hydroxy-3-methylglutaryl-CoA_C27H44N7O20P3S + CoA_C21H36N7O16P3S <=> Acetyl-CoA_C23H38N7O17P3S + H2O_H2O + Acetoacetyl-CoA_C25H40N7O18P3S | cytoplasm | - | PAS_chr2-1_0191 | -
r241: primary-amine oxidase | Cadaverine_C5H14N2 + H2O_H2O + Oxygen_O2 => H2O2_H2O2 + NH3_NH3 + 5-Aminopentanal_C5H11NO | cytoplasm | - | (PAS_chr2-1_0307 or PAS_chr4_0621) or PAS_chr1-4_0441 | -
r240: methylamine:oxygen oxidoreductase (deaminating) (copper-containing) | Methylamine_CH5N + H2O_H2O + Oxygen_O2 => H2O2_H2O2 + NH3_NH3 + Formaldehyde_CH2O | cytoplasm | - | (PAS_chr2-1_0307 or PAS_chr4_0621) or PAS_chr1-4_0441 | -
r275: hypotaurine:NAD+ oxidoreductase | NAD+_C21H28N7O14P2 + H2O_H2O + Hypotaurine_C2H7NO2S => NADH_C21H29N7O14P2 + Taurine_C2H7NO3S + H+_H | cytoplasm | - | - | -
r112: Taurine, 2-oxoglutarate:O2 oxidoreductase (sulfite-forming) | 2-Oxoglutarate_C5H6O5 + Oxygen_O2 + Taurine_C2H7NO3S => CO2_CO2 + Aminoacetaldehyde_C2H5NO + Sulfite_H2SO3 + Succinate_C4H6O4 | cytoplasm | - | (PAS_chr2-1_0014 or PAS_chr2-1_0198) or PAS_c034_0014 | -
r116: nitric oxide, NAD(P)H2:oxygen oxidoreductase | 2 Nitric oxide_NO + NADH_C21H29N7O14P2 + 2 Oxygen_O2 + H+_H <=> NAD+_C21H28N7O14P2 + 2 Nitrate_HNO3 | cytoplasm | - | PAS_chr1-4_0188 | -
r232: 3-Oxo-5alpha-steroid:(acceptor) delta4-oxidoreductase | NAD+_C21H28N7O14P2 + 3-Oxo-5alpha-steroid_C19H30O <=> 3-Oxo-delta4-steroid_C19H28O + Reduced acceptor + NADH_C21H29N7O14P2 | cytoplasm | - | PAS_chr1-4_0673 | -
r144: Ferredoxin:NADP+ oxidoreductase | NADP+_C21H29N7O17P3 + 2 Reduced ferredoxin + H+_H <=> NADPH_C21H30N7O17P3 + 2 Oxidized ferredoxin | cytoplasm | - | PAS_chr3_0058 | -
r25: 1-Palmitoylglycerol-3-phosphate:NADP+ oxidoreductase | Palmitoylglycerone phosphate_C19H37O7P + NADPH_C21H30N7O17P3 + H+_H => 1-Palmitoylglycerol 3-phosphate_C19H39O7P + NADP+_C21H29N7O17P3 | cytoplasm | - | PAS_chr2-2_0063 | -
r271: NADPH2:quinone oxidoreductase | NADPH_C21H30N7O17P3 + H+_H + 2 Quinone_C6H4O2 <=> 2 Semiquinone + NADP+_C21H29N7O17P3 | cytoplasm | - | PAS_chr1-4_0559 | -
r500: squalene synthase | 2 trans,trans-Farnesyl diphosphate_C15H28O7P2 + NADPH_C21H30N7O17P3 + H+_H <=> 2 Diphosphate_P2H4O7 + Squalene_C30H50 + NADP+_C21H29N7O17P3 | cytoplasm | - | PAS_chr3_0317 | -
r245: L-glutamate:ferredoxin oxidoreductase (transaminating) | 2-Oxoglutarate_C5H6O5 + L-Glutamine_C5H10N2O3 + 2 Reduced ferredoxin + 2 H+_H => 2 L-Glutamate_C5H9NO4 + 2 Oxidized ferredoxin | cytoplasm | - | PAS_chr3_1024 | -
r994: tRNA-uridine uracilmutase | tRNA uridine <=> tRNA pseudouridine | mitochondria | - | PAS_chr2-1_0777 or PAS_chr4_0178 | -
r993: tRNA-uridine uracilmutase | tRNA uridine <=> tRNA pseudouridine | cytoplasm | - | (((PAS_chr1-4_0212 or PAS_chr1-3_0271) or PAS_chr2-1_0067) or PAS_chr2-2_0149) or PAS_chr3_1088 | -
r594: ATP:[isocitrate dehydrogenase (NADP+)] phosphotransferase | [Isocitrate dehydrogenase (NADP+)]_C4H6N2O3R2 + ATP_C10H16N5O13P3 <=> ADP_C10H15N5O10P2 + [Isocitrate dehydrogenase (NADP+)] phosphate_C4H7N2O6PR2 | cytoplasm | - | PAS_chr3_0349 | -
r415: Tetradecanoyl-CoA:glycylpeptide N-tetradecanoyltransferase | Glycylpeptide + Tetradecanoyl-CoA_C35H62N7O17P3S <=> N-Tetradecanoylglycylpeptide + CoA_C21H36N7O16P3S | cytoplasm | - | PAS_chr3_1025 | -
r439: dolichyl-phosphate-mannose-protein mannosyltransferase | Dolichyl phosphate D-mannose + Protein serine_C4H6N2O3R2 <=> Dolichyl phosphate + G13027 | endoplasmic reticulum | - | ((PAS_chr2-1_0256 or PAS_chr2-1_0212) or PAS_chr4_0777) or PAS_chr1-1_0286 | -
r458: UDPglucose:sterol 3-O-beta-D-glucosyltransferase | UDP-glucose_C15H24N2O17P2 + Sterol_C17H28O <=> UDP_C9H14N2O12P2 + Sterol 3-beta-D-glucoside_C23H38O6 | cytoplasm | - | PAS_chr4_0167 | -
r852: 3-Sulfino-L-alanine carboxy-lyase | 3-Sulfino-L-alanine_C3H7NO4S => CO2_CO2 + Hypotaurine_C2H7NO2S | cytoplasm | - | PAS_chr3_0965 or PAS_chr2-1_0343 | -
r293: S-Adenosyl-L-methionine:tRNA guanine N2-methyltransferase | S-Adenosyl-L-methionine_C15H22N6O5S + tRNA guanine <=> tRNA containing N2-methylguanine + S-Adenosyl-L-homocysteine_C14H20N6O5S | mitochondria | - | PAS_chr2-1_0090 | -
r294: S-Adenosyl-L-methionine:tRNA guanine N2-methyltransferase | tRNA guanine + S-Adenosyl-L-methionine_C15H22N6O5S <=> tRNA containing N2-methylguanine + S-Adenosyl-L-homocysteine_C14H20N6O5S | cytoplasm | - | PAS_chr2-1_0090 | -
r303: S-Adenosyl-L-methionine:2-(3-carboxy-3-aminopropyl)-L-histidine methyltransferase | S-Adenosyl-L-methionine_C15H22N6O5S + Peptide 2-(3-carboxy-3-aminopropyl)-L-histidine_C11H15N5O4R2 <=> S-Adenosyl-L-homocysteine_C14H20N6O5S + Peptide 2-[3-carboxy-3-(methylammonio)propyl]-L-histidine_C12H17N5O4R2 | cytoplasm | - | PAS_chr2-1_0577 | -
r266: Electron-transferring-flavoprotein:ubiquinone oxidoreductase | Ubiquinone + Reduced electron-transferring flavoprotein <=> Ubiquinol + Electron-transferring flavoprotein | mitochondria | - | PAS_chr1-4_0058 | -
r277: protein N6-(dihydrolipoyl)lysine:NAD+ oxidoreductase | Enzyme N6-(dihydrolipoyl)lysine_C8H16NOS2R + NAD+_C21H28N7O14P2 <=> Enzyme N6-(lipoyl)lysine_C8H14NOS2R + H+_H + NADH_C21H29N7O14P2 | mitochondria | - | PAS_chr2-2_0048 | -
r544: Transferases | Phosphatidylethanolamine_C7H12NO8PR2 + G00140 <=> G00141 + Diacylglycerol_C5H6O5R2 | endoplasmic reticulum | - | PAS_chr1-4_0381 | -
r514: delta2-isopentenyl-diphosphate:tRNA isopentenyltransferase | tRNA + Dimethylallyl diphosphate_C5H12O7P2 => Diphosphate_P2H4O7 + tRNA containing 6-isopentenyladenosine | cytoplasm | - | PAS_chr1-3_0185 | -